Organism: Bifidobacterium dentium Bd1
Source: RegPrecise 3
Regulator type: Transcription factor
Size: 2 genes in 1 operons
Method: comparative genomics reconstruction; positions are relative to the first gene's start codon

Regulated operons:
- cscB-cscA. Sites: GGCGTCAATCGATTTACGTC at -158 (score 6.5); TACGTCAATCGATTGACGTG at -144 (score 6.8). Genes: cscB (BDP_1602): Sucrose permease, major facilitator superfamily; cscA (BDP_1603): Sucrase (EC 3.2.1.26).

Regulon: CscR regulon
Biological process: Sucrose utilization
Effector: Sucrose
Regulator family: LacI
Regulator locus tag: BDP_1601
Regulog: CscR - Bifidobacteria
